Organism: Agrobacterium fabrum (strain C58 / ATCC 33970) (Agrobacterium tumefaciens (strain C58))

Sub-pathway: 2-dehydro-3-deoxy-D-gluconate from pectin
Step 4 of 5: 4-deoxy-L-threo-5-hexosulose-uronate ketol-isomerase, gene kduI (Atu3142), UniProt Q8UB75, EC 5.3.1.17
  5-dehydro-4-deoxy-D-glucuronate = 3-deoxy-D-glycero-2,5-hexodiulosonate [RHEA:23896]
  Cofactors: Zn(2+)
  Function: Catalyzes the isomerization of 5-dehydro-4-deoxy-D-glucuronate to 3-deoxy-D-glycero-2,5-hexodiulosonate.
  Evidence for the pathway: by sequence model

Pathway: pectin degradation (glycan metabolism) in Agrobacterium fabrum (strain C58 / ATCC 33970) (Agrobacterium tumefaciens (strain C58)).
